L-isoleucine biosynthesis in Cereibacter sphaeroides (strain KD131 / KCTC 12085) (Rhodobacter sphaeroides)

Class: Amino-acid biosynthesis

Sub-pathway: L-isoleucine from 2-oxobutanoate
Step 2 of 4: Ketol-acid reductoisomerase (NADP(+)), gene ilvC (RSKD131_0175), UniProt B9KM37, EC 1.1.1.86
  (2R)-2,3-dihydroxy-3-methylbutanoate + NADP(+) = (2S)-2-acetolactate + NADPH + H(+) [RHEA:22068]
  (2R,3R)-2,3-dihydroxy-3-methylpentanoate + NADP(+) = (S)-2-ethyl-2-hydroxy-3-oxobutanoate + NADPH + H(+) [RHEA:13493]
  Cofactors: Mg(2+)
  Function: Involved in the biosynthesis of branched-chain amino acids (BCAA). Catalyzes an alkyl-migration followed by a ketol-acid reduction of (S)-2-acetolactate (S2AL) to yield (R)-2,3-dihydroxy-isovalerate. In the isomerase reaction, S2AL is rearranged via a Mg-dependent methyl migration to produce 3-hydroxy-3-methyl-2-ketobutyrate (HMKB). In the reductase reaction, this 2-ketoacid undergoes a metal-dependent reduction by NADPH to yield (R)-2,3-dihydroxy-isovalerate.
  Evidence for the pathway: by sequence model
